IQCD (Homo sapiens): relations recorded in Comparative Toxicogenomics Database

IQCD is affected by 2,2',4,4',5,5'-hexachlorobiphenyl [PMID 23146750]; 2,2',4,4'-Tetrabromodiphenyl ether [PMID 23146750]; Aflatoxin B2 alpha [PMID 30157460]; Arsenic [PMID 24525453]; FREE Fe [PMID 20368581]; Iron [PMID 20368581]; N(alpha)-methyl-L-tryptophan [PMID 31054353]; S-(1,2-dichlorovinyl)-L-cysteine [PMID 35811015]; acrylamide [PMID 28959563, 32763439]; aflatoxin B1 [PMID 30157460]; all-trans-retinoic acid [PMID 23724009]; aristolochic acid A [PMID 33212167]; benzo[a]pyrene [PMID 30157460]; cisplatin [PMID 27392435]; copper(II) sulfate [PMID 19549813]; dinophysistoxin 1 [PMID 28939011]; leflunomide [PMID 28988120]; lipopolysaccharide [PMID 35811015]; okadaic acid [PMID 28939011]; paracetamol [PMID 29067470, 33387578]; valproic acid [PMID 29154799]; zoledronic acid [PMID 24714768].